EC 1.4.1.3: glutamate dehydrogenase [NAD(P)+] (BRENDA) (part 6 of 11)

KM (continued):
- 12.8 mM for NH3 (hGDH1, pH 8.0, temperature not specified in the publication); Homo sapiens [BRENDA reference 725866]
- 12.9 mM for NH4+ (glutamate dehydrogenase 2, 5 mM 2-oxoglutarate); Glycine max [Mc Kenzie 1981a]
- 13 mM for NH3 (pH 7.6, 70°C, native enzyme); Thermococcus kodakarensis [Abd Rahman 1997]
- 13 mM for NH4+ (concentration range: 10-200 mM); Pyrococcus [Rahman 1998]
- 13 mM for NH4+ (isozyme 2, amination activity, cofactor NADH); Chlamydomonas reinhardtii [Moyano 1992]
- 13.4 mM for NH3 (wild type isozyme GDH1, in 50 mM triethanolamine buffer (pH 8.0), 2.6 mM EDTA, 1.4 mM NADP+, and 1 mM ADP); Homo sapiens [Kanavouras 2007]
- 14 mM for 2-oxoglutarate (500 mM Tris-HCl, pH 8.2); Cereibacter sphaeroides [Engelhardt 1978]
- 14.7 mM for NH3 (hGDH2, pH 8.0, temperature not specified in the publication); Homo sapiens [BRENDA reference 725866]
- 15 mM for NH4+ (cosubstrates NADPH + 2-oxoglutarate); Lemna minor [Ehmke 1976]
- 15.8 mM for NH4+ (glutamate dehydrogenase 1, 5 mM 2-oxoglutarate); Glycine max [Mc Kenzie 1981a]
- 15.8 mM for NH4+ (hibernating animal, assay at 37°C); Urocitellus richardsonii [Thatcher 2001]
- 160 mM for NH4+ (50 mM Tris-HCl, pH 7.2); Cereibacter sphaeroides [Engelhardt 1978]
- 17.1 mM for NH3 (wild type isozyme GDH2, in 50 mM triethanolamine buffer (pH 8.0), 2.6 mM EDTA, 1.4 mM NADP+, and 1 mM ADP); Homo sapiens [Kanavouras 2007]
- 17.75 mM for L-glutamate (pH 9.5, 25°C, mutant enzyme hGDH2G96Y); Homo sapiens [Yoon 2004]
- 17.8 mM for NH4+; Bos taurus [Thatcher 2001]
- 17.8 mM for NH4+ (assay at 37°C); Urocitellus richardsonii [Thatcher 2001]
- 19 mM for L-glutamate (recombinant enzyme complex TtGDH-APRTh, high Glu concentration, with AMP, pH and temperature not specified in the publication); Thermus thermophilus [Tomita 2019]
- 19 mM for NH4+ (glutamate dehydrogenase 1, 10 mM 2-oxoglutarate); Glycine max [Mc Kenzie 1981a]
- 19.5 mM for L-glutamate (500 mM Tris-HCl, pH 9.4); Cereibacter sphaeroides [Engelhardt 1978]
- 2 mM for 2-oxoglutarate (wild type isozyme GDH1, in 50 mM triethanolamine buffer (pH 8.0), 2.6 mM EDTA, 1.4 mM NADP+, and 1 mM ADP); Homo sapiens [Kanavouras 2007]
- 2.03 mM for glutamate (euthermic animal, assay at 37°C); Urocitellus richardsonii [Thatcher 2001]
- 2.1 mM for 2-oxoglutarate (cosubstrate NADPH); Lemna minor [Ehmke 1976]
- 2.1 mM for 2-oxoglutarate (glutamate dehydrogenase 1, 40 mM NH4+); Glycine max [Mc Kenzie 1981a]
- 2.1 mM for 2-oxoglutarate (wild type isozyme GDH2, in 50 mM triethanolamine buffer (pH 8.0), 2.6 mM EDTA, 1.4 mM NADP+, and 1 mM ADP); Homo sapiens [Kanavouras 2007]
- 2.1 mM for glutamate; Sphagnum fallax [Heeschen 1997]
- 2.12 mM for 2-oxoglutarate (mutant C119A, hGDH2); Homo sapiens [Choi 2005]
- 2.18 mM for 2-oxoglutarate (mutant C119G, hGDH2); Homo sapiens [Choi 2005]
- 2.26 mM for 2-oxoglutarate (mutant C119Y, hGDH2); Homo sapiens [Choi 2005]
- 2.3 mM for 2-oxoglutarate (kidney enzyme); Xenopus laevis [Lee 1974]
- 2.4 mM for 2-oxoglutarate; Bos taurus [Rife 1980]
- 2.4 mM for L-glutamate (NADP-linked oxidative deamination); Bacteroides fragilis [Yamamoto 1987a]
- 2.4 mM for NH3 (NADPH-dependent amination); Parabacteroides distasonis [Yamamoto 1987b]
- 2.44 mM for NAD+ (oxidative deamination, high-activity form of the enzyme); Bacteroides fragilis [Saito 1988]
- 2.5 mM for L-glutamate (pH 7.6, 60°C); Saccharolobus solfataricus [Consalvi 1991]
- 2.5 mM for NH3 (pH 7.6, 70°C, recombinent enzyme (unheated)); Thermococcus kodakarensis [Abd Rahman 1997]
- 2.6 mM for 2-oxoglutarate (glutamate dehydrogenase 1, 0.2 mM NADPH); Glycine max [Mc Kenzie 1981a]
- 2.6 mM for glutamate (assay at 37°C); Urocitellus richardsonii [Thatcher 2001]
- 2.82 mM for NH4+ (pH 7.6, 90°C); Pyrococcus horikoshii [Wang 2003]
- 2.9 mM for NH3 (NADPH-dependent amination); Bacteroides ovatus [Yamamoto 1987b]
- 2.98 mM for L-glutamate (pH 9.5, 25°C, mutant enzyme hGDH2K130Y); Homo sapiens [Yoon 2004]
- 20 mM for NH3 (kidney enzyme); Xenopus laevis [Lee 1974]
- 20.7 mM for glutamate (mitochondrial enzyme, cofactor NADP+); Rattus norvegicus [Lee 1999]
- 21 mM for NH3 (liver enzyme); Xenopus laevis [Lee 1974]
- 21.7 mM for NH4+ (glutamate dehydrogenase 1, 0.1 mM NADH); Glycine max [Mc Kenzie 1981a]
- 21.82 mM for L-glutamate (pH 9.5, 25°C, mutant enzyme hGDH1K94Y); Homo sapiens [Yoon 2004]
- 22.2 mM for NH3 (mutant enzyme R443S/G456A, in 50 mM triethanolamine buffer (pH 8.0), 2.6 mM EDTA, 1.4 mM NADP+, and 1 mM ADP); Homo sapiens [Kanavouras 2007]
- 22.8 mM for NH4+ (glutamate dehydrogenase 1, 0.1 mM NADH); Glycine max [Mc Kenzie 1981a]
- 23.8 mM for glutamate (enzyme from rough ER, cofactor NADP+); Rattus norvegicus [Lee 1999]
- 24.7 mM for NH4+ (euthermic animal, assay at 5°C); Urocitellus richardsonii [Thatcher 2001]
- 25.82 mM for L-glutamate (pH 9.5, 25°C, mutant enzyme hGDH1K118Y); Homo sapiens [Yoon 2004]
- 27 mM for NH4+ (cosubstrates NADH + 2-oxoglutarate); Lemna minor [Ehmke 1976]
- 28 mM for NH3 (cofactor NADH); Sphagnum fallax [Heeschen 1997]
- 29 mM for NH3 (recombinant enzyme complex TtGDH-APRTh, pH and temperature not specified in the publication); Thermus thermophilus [Tomita 2019]
- 3 mM for L-glutamate (in situ activity in 50 mM Tris-HCl buffer and 2 mM EDTA, pH 8, at 37°C); Thermus thermophilus [Bolivar 2008]
- 3 mM for L-glutamate (isozyme 3, deamination activity); Chlamydomonas reinhardtii [Moyano 1992]
- 3 mM for NAD+ (NAD-linked oxidative deamination); Bacteroides fragilis [Yamamoto 1987a]
- 3.13 mM for 2-oxoglutarate (25°C, mutant enzyme H454Y); Homo sapiens [Lee 2003]
- 3.2 mM for NH4+; Bos taurus [Nemat-Gorgani 1977]
- 3.3 mM for 2-oxoglutarate (cosubstrate NADH); Lemna minor [Ehmke 1976]
- 3.44 mM for L-glutamate (pH 9.5, 25°C, wild-type enzyme); Homo sapiens [Yoon 2002b]
- 3.44 mM for L-glutamate (pH 9.5, 25°C, wild-type enzyme hGDH1); Homo sapiens [Yoon 2004]
- 3.5 mM for 2-oxoglutarate (in situ activity in 50 mM Tris-HCl buffer and 2 mM EDTA, pH 8, at 37°C); Thermus thermophilus [Bolivar 2008]
- 3.52 mM for L-glutamate (isozyme 2, deamination activity); Chlamydomonas reinhardtii [Moyano 1992]
- 3.65 mM for L-glutamate (oxidative deamination, low-activity form of the enzyme); Bacteroides fragilis [Saito 1988]
- 3.66 mM for 2-oxoglutarate (euthermic animal, assay at 5°C); Urocitellus richardsonii [Thatcher 2001]
- 3.7 mM for 2-oxoglutarate (glutamate dehydrogenase 1, 0.2 mM NADH); Glycine max [Mc Kenzie 1981a]
- 3.7 mM for 2-oxoglutarate (glutamate dehydrogenase 2, 0.2 mM NADPH); Glycine max [Mc Kenzie 1981a]
- 3.71 mM for L-glutamate (pH 9.5, 25°C, mutant enzyme hGDH1D172Y); Homo sapiens [Yoon 2004]
- 3.76 mM for L-glutamate (pH 9.5, 25°C, mutant enzyme E279M); Homo sapiens [Yoon 2002b]
- 3.83 mM for L-glutamate (oxidative deamination, high-activity form of the enzyme); Bacteroides fragilis [Saito 1988]
- 3.94 mM for L-glutamate (pH 9.5, 25°C, mutant enzyme E279Y); Homo sapiens [Yoon 2002b]
- 3.98 mM for L-glutamate (pH 9.5, 25°C, mutant enzyme E279G); Homo sapiens [Yoon 2002b]
- 30 mM for NH4+ (isozyme 1, amination activity, cofactor NADH); Chlamydomonas reinhardtii [Moyano 1992]
- 30.55 mM for L-glutamate (pH 9.5, 25°C, mutant enzyme hGDH1G96Y); Homo sapiens [Yoon 2004]
- 31 mM for L-glutamate (500 mM Tris-HCl, pH 7.2); Cereibacter sphaeroides [Engelhardt 1978]
- 33 mM for NH3 (hGDH2, pH 7.5, temperature not specified in the publication); Homo sapiens [BRENDA reference 725866]
- 33 mM for NH3 (recombinant enzyme complex TtGDH-APRTh, with L-leucine and AMP, pH and temperature not specified in the publication); Thermus thermophilus [Tomita 2019]
- 35 mM for NH3 (hGDH1, pH 7.5, temperature not specified in the publication); Homo sapiens [BRENDA reference 725866]
- 36 mM for NH4+ (isozyme 1, amination activity, cofactor NADPH); Chlamydomonas reinhardtii [Moyano 1992]
- 4 mM for 2-oxoglutarate (cofactor NADPH); Pyrococcus furiosus [Robb 1992]
- 4.05 mM for L-glutamate (pH 9.5, 25°C, mutant enzyme E279L); Homo sapiens [Yoon 2002b]
- 4.1 mM for NH4+; Bos taurus [Thatcher 2001]
- 4.1 mM for NH4+ (assay at 5°C); Urocitellus richardsonii [Thatcher 2001]
- 4.12 mM for L-glutamate (pH 9.5, 25°C, mutant enzyme E279R); Homo sapiens [Yoon 2002b]
- 4.5 mM for 2-oxoglutarate (cofactor NADH); Pyrococcus furiosus [Robb 1992]
- 4.61 mM for glutamate (mitochondrial enzyme, cofactor NAD+); Rattus norvegicus [Lee 1999]
- 4.9 mM for NH3 (NAD-linked reductive amination); Bacteroides fragilis [Yamamoto 1987a]
- 41 mM for NH3 (cofactor NADPH); Sphagnum fallax [Heeschen 1997]
- 41 mM for NH4+ (isozyme 3, amination activity, cofactor NADPH); Chlamydomonas reinhardtii [Moyano 1992]
- 43 mM for NH3 (recombinant enzyme complex TtGDH-APRTh, with AMP, pH and temperature not specified in the publication); Thermus thermophilus [Tomita 2019]
- 44 mM for NH4+ (isozyme 3, amination activity, cofactor NADH); Chlamydomonas reinhardtii [Moyano 1992]
- 46 mM for NH3 (recombinant enzyme complex TtGDH-APRTh, with L-leucine, pH and temperature not specified in the publication); Thermus thermophilus [Tomita 2019]
- 49 mM for norvaline; Bos taurus [Rife 1980]
- 5 mM for 2-oxoglutarate (NADH-dependent activity); Azospirillum brasilense [Maulik 1986]
- 5.1 mM for NH3 (NADP-linked reductive amination); Bacteroides fragilis [Yamamoto 1987a]
- 5.2 mM for glutamate (hibernating animal, assay at 37°C); Urocitellus richardsonii [Thatcher 2001]
- 5.5 mM for glutamate (concentration range: 1.0-10.0 mM); Pyrococcus [Rahman 1998]
- 5.51 mM for L-glutamate (pH 9.5, 25°C, mutant enzyme hGDH1K130Y); Homo sapiens [Yoon 2004]
- 5.8 mM for NH4+ (glutamate dehydrogenase 1, 0.2 mM NADPH); Glycine max [Mc Kenzie 1981a]
- 5.93 mM for glutamate (enzyme from rough ER, cofactor NAD+); Rattus norvegicus [Lee 1999]
- 52 mM for L-glutamate (recombinant enzyme complex TtGDH-APRTh, high Glu concentration, pH and temperature not specified in the publication); Thermus thermophilus [Tomita 2019]
- 53 mM for NH4+ (isozyme 2, amination activity, cofactor NADPH); Chlamydomonas reinhardtii [Moyano 1992]
- 57.5 mM for NH3 (hGDH1, pH 7.0, temperature not specified in the publication); Homo sapiens [BRENDA reference 725866]
- 58 mM for NH4+ (500 mM Tris-HCl, pH 8.2); Cereibacter sphaeroides [Engelhardt 1978]
- 6.3 mM for 2-oxoglutarate (cofactor NADPH); Sphagnum fallax [Heeschen 1997]
- 6.5 mM for NH4+; Bos taurus [Rife 1980]
- 6.94 mM for NAD+ (pH 9.5, 25°C, mutant enzyme E279G); Homo sapiens [Yoon 2002b]
- 62.2 mM for NH3 (hGDH2, pH 7.0, temperature not specified in the publication); Homo sapiens [BRENDA reference 725866]
- 66 mM for NH3 (NADH-dependent activity); Azospirillum brasilense [Maulik 1986]
- 68 mM for NH3 (pH 8.0); Salinibacter ruber [Bonete 2003]
- 7 mM for NH4+ (euthermic animal, assay at 37°C); Urocitellus richardsonii [Thatcher 2001]
- 7 mM for NH4+ (glutamate dehydrogenase 1, 0.2 mM NADPH); Glycine max [Mc Kenzie 1981a]
- 7.1 mM for 2-oxoglutarate (NAD-linked reductive amination); Bacteroides fragilis [Yamamoto 1987a]
- 7.1 mM for 2-oxoglutarate (pH 8.0); Salinibacter ruber [Bonete 2003]
- 7.3 mM for L-glutamate (NAD-linked oxidative deamination); Bacteroides fragilis [Yamamoto 1987a]
- 7.6 mM for NAD+ (pH 9.5, 25°C, mutant enzyme E279R); Homo sapiens [Yoon 2002b]
- 7.99 mM for L-glutamate (pH 9.5, 25°C, mutant enzyme hGDH2K94Y); Homo sapiens [Yoon 2004]
- 77 mM for NH4+ (500 mM Tris-HCl, pH 7.2); Cereibacter sphaeroides [Engelhardt 1978]
- 8.35 mM for NAD+ (pH 9.5, 25°C, mutant enzyme E279Y); Homo sapiens [Yoon 2002b]
- 9.5 mM for NH3 (cofactor NADPH); Pyrococcus furiosus [Robb 1992]
- 9.98 mM for NAD+ (pH 9.5, 25°C, mutant enzyme E279M); Homo sapiens [Yoon 2002b]

kcat:
- 0.2 s-1 for NADH (recombinant enzyme complex TtGDH-APRTh, pH and temperature not specified in the publication); Thermus thermophilus [Tomita 2019]
- 0.23 s-1 for 2-oxoglutarate (recombinant enzyme complex TtGDH-APRTh, pH and temperature not specified in the publication); Thermus thermophilus [Tomita 2019]
- 0.27 s-1 for L-glutamate (recombinant enzyme complex TtGDH-APRTh, low Glu concentration, pH and temperature not specified in the publication); Thermus thermophilus [Tomita 2019]
- 0.31 s-1 for NH3 (recombinant enzyme complex TtGDH-APRTh, pH and temperature not specified in the publication); Thermus thermophilus [Tomita 2019]
- 0.66 s-1 for 2-oxoglutarate (recombinant enzyme complex TtGDH-APRTh, with AMP, pH and temperature not specified in the publication); Thermus thermophilus [Tomita 2019]
- 0.72 s-1 for NADH (recombinant enzyme complex TtGDH-APRTh, with AMP, pH and temperature not specified in the publication); Thermus thermophilus [Tomita 2019]
- 1.1 s-1 for NH3 (recombinant enzyme complex TtGDH-APRTh, with AMP, pH and temperature not specified in the publication); Thermus thermophilus [Tomita 2019]
- 1.2 s-1 for L-glutamate (recombinant enzyme complex TtGDH-APRTh, low Glu concentration, with AMP, pH and temperature not specified in the publication); Thermus thermophilus [Tomita 2019]
- 1.5 s-1 for L-glutamate (recombinant enzyme complex TtGDH-APRTh, high Glu concentration, pH and temperature not specified in the publication); Thermus thermophilus [Tomita 2019]
- 100 s-1 for NADH (25°C, mutant enzyme K346L); Homo sapiens [Lee 2003]
- 100 s-1 for NADH (mutant C274Y, hGDH2); Homo sapiens [Choi 2005]
- 101 s-1 for NADH (mutant C119G, hGDH2); Homo sapiens [Choi 2005]
- 101 s-1 for NADH (mutant enzyme M415L/R443S/G456A, 50 mM triethanolamine pH 8.0, 100 mM ammonium acetate, 0.1 mM NADH, and 2 mM EDTA, pH 8.0 at 25°C); Homo sapiens [Choi 2008]
- 102 s-1 for NADH (25°C, mutant enzyme G446D); Homo sapiens [Lee 2003]
- 102 s-1 for NADP+ (concentration range: 0.02-0.2 mM); Pyrococcus [Rahman 1998]
- 103 s-1 for NADH (mutant C119Y, hGDH2); Homo sapiens [Choi 2005]
- 104 s-1 for 2-oxoglutarate (hGDH1, wild-type); Homo sapiens [Yang 2005]
- 104 s-1 for NADH (25°C, wild-type enzyme); Homo sapiens [Lee 2003]
- 104 s-1 for NADH (isozyme GDH1, in the presence of 1 mM ADP, in 50 mM triethanolamine, pH 8.0, 100 mM ammonium acetate, 0.1 mM NADH, and 2 mM EDTA, pH 8.0, at 25°C); Homo sapiens [Choi 2007b]
- 104 s-1 for NADH (wild type isozyme GDH1, 50 mM triethanolamine pH 8.0, 100 mM ammonium acetate, 0.1 mM NADH, and 2 mM EDTA, pH 8.0 at 25°C); Homo sapiens [Choi 2008]
- 104 s-1 for NADH (wild-type, hGDH1); Homo sapiens [Choi 2005]
- 105 s-1 for NADH (25°C, mutant enzyme K344L); Homo sapiens [Lee 2003]
- 105 s-1 for NADH (mutant C119A, hGDH2); Homo sapiens [Choi 2005]
- 108 s-1 for NADH (mutant C59Y, hGDH2); Homo sapiens [Choi 2005]
- 109 s-1 for NADH (mutant C274G, hGDH2); Homo sapiens [Choi 2005]
- 11 s-1 for L-glutamate (pH 9.5, 25°C, mutant enzyme hGDH1K94Y); Homo sapiens [Yoon 2004]
- 11 s-1 for NAD+ (pH 9.5, 25°C, mutant enzyme hGDH1K94Y); Homo sapiens [Yoon 2004]
- 110 s-1 for NADH (mutant C59G, hGDH2); Homo sapiens [Choi 2005]
- 111 s-1 for NADH (25°C, mutant enzyme S445L); Homo sapiens [Lee 2003]
- 112 s-1 for NADPH (concentration range: 0.002-0.1 mM); Pyrococcus [Rahman 1998]
- 114 s-1 for NADH (mutant C274A, hGDH2); Homo sapiens [Choi 2005]
- 117 s-1 for NADH (mutant C59A, hGDH2); Homo sapiens [Choi 2005]
- 118 s-1 for NADH (mutant enzyme L415M/S443R/A456G, 50 mM triethanolamine pH 8.0, 100 mM ammonium acetate, 0.1 mM NADH, and 2 mM EDTA, pH 8.0 at 25°C); Homo sapiens [Choi 2008]
- 12 s-1 for NAD+ (recombinant enzyme complex TtGDH-APRTh, with L-leucine and AMP, pH and temperature not specified in the publication); Thermus thermophilus [Tomita 2019]
- 121.2 s-1 for L-glutamate (pH 7.6, 90°C); Pyrococcus horikoshii [Wang 2003]
- 13 s-1 for L-glutamate (recombinant enzyme complex TtGDH-APRTh, with L-leucine and AMP, pH and temperature not specified in the publication); Thermus thermophilus [Tomita 2019]
- 130 s-1 for 2-oxoglutarate (hGDH2, wild-type); Homo sapiens [Yang 2005]
- 130 s-1 for NADH (isozyme GDH2, in the presence of 1 mM ADP, in 50 mM triethanolamine, pH 8.0, 100 mM ammonium acetate, 0.1 mM NADH, and 2 mM EDTA, pH 8.0, at 25°C); Homo sapiens [Choi 2007b]
- 130 s-1 for NADH (wild type isozyme GDH2, 50 mM triethanolamine pH 8.0, 100 mM ammonium acetate, 0.1 mM NADH, and 2 mM EDTA, pH 8.0 at 25°C); Homo sapiens [Choi 2008]
- 130 s-1 for NADH (wild-type, hGDH2); Homo sapiens [Choi 2005]
- 14 s-1 for 2-oxoglutarate (hGDH1, mutant C323Y); Homo sapiens [Yang 2005]
- 14 s-1 for L-glutamate (pH 9.5, 25°C, mutant enzyme hGDH2K94Y); Homo sapiens [Yoon 2004]
- 14 s-1 for NAD+ (pH 9.5, 25°C, mutant enzyme hGDH2K94Y); Homo sapiens [Yoon 2004]
- 15 s-1 for 2-oxoglutarate (hGDH1, mutant C323R); Homo sapiens [Yang 2005]
- 15 s-1 for 2-oxoglutarate (recombinant enzyme complex TtGDH-APRTh, with L-leucine, pH and temperature not specified in the publication); Thermus thermophilus [Tomita 2019]
- 16 s-1 for NH3 (recombinant enzyme complex TtGDH-APRTh, with L-leucine, pH and temperature not specified in the publication); Thermus thermophilus [Tomita 2019]
- 162 s-1 for glutamate (concentration range: 1.0-10.0 mM); Pyrococcus [Rahman 1998]
- 165.3 s-1 for 2-oxoglutarate (pH 7.6, 90°C); Pyrococcus horikoshii [Wang 2003]
- 168 s-1 for NH4+ (concentration range: 10-200 mM); Pyrococcus [Rahman 1998]
- 17 s-1 for 2-oxoglutarate (hGDH1, mutant C323G); Homo sapiens [Yang 2005]
- 17 s-1 for 2-oxoglutarate (hGDH1, mutant C323L); Homo sapiens [Yang 2005]
- 17 s-1 for 2-oxoglutarate (hGDH2, mutant C323Y); Homo sapiens [Yang 2005]
- 183 s-1 for 2-oxoglutarate (cofactor NADH); Azospirillum brasilense [Maulik 1986]
- 19 s-1 for 2-oxoglutarate (hGDH1, mutant C323M); Homo sapiens [Yang 2005]
- 19 s-1 for 2-oxoglutarate (hGDH2, mutant C323M); Homo sapiens [Yang 2005]
- 19 s-1 for 2-oxoglutarate (hGDH2, mutant C323R); Homo sapiens [Yang 2005]
- 195 s-1 for 2-oxoglutarate (concentration range: 0.3-4.0 mM); Pyrococcus [Rahman 1998]
- 2 s-1 for L-glutamate (pH 9.5, 25°C, mutant enzyme hGDH1K130Y); Homo sapiens [Yoon 2004]
- 2 s-1 for NAD+ (pH 9.5, 25°C, mutant enzyme hGDH1K130Y); Homo sapiens [Yoon 2004]
- 2.8 s-1 for NAD+ (recombinant enzyme complex TtGDH-APRTh, pH and temperature not specified in the publication); Thermus thermophilus [Tomita 2019]
- 20 s-1 for 2-oxoglutarate (hGDH2, mutant C323L); Homo sapiens [Yang 2005]
- 200 s-1 for NADPH (NADPH-dependent activity); Azospirillum brasilense [Maulik 1986]
- 21 s-1 for 2-oxoglutarate (hGDH2, mutant C323G); Homo sapiens [Yang 2005]
- 25 s-1 for glutamate (oxidation); Thunnus thynnus [Veronese 1976]
- 29 s-1 for NADH (recombinant enzyme complex TtGDH-APRTh, with L-leucine and AMP, pH and temperature not specified in the publication); Thermus thermophilus [Tomita 2019]
- 3.33 s-1 for L-glutamate (cofactor NAD+, value below 200.0); Azospirillum brasilense [Maulik 1986]
- 3.7 s-1 for NAD+ (recombinant enzyme complex TtGDH-APRTh, with L-leucine, pH and temperature not specified in the publication); Thermus thermophilus [Tomita 2019]
- 37 s-1 for 2-oxoglutarate (recombinant enzyme complex TtGDH-APRTh, with L-leucine and AMP, pH and temperature not specified in the publication); Thermus thermophilus [Tomita 2019]
- 374.5 s-1 for NADH (pH 7.6, 90°C); Pyrococcus horikoshii [Wang 2003]
- 387.5 s-1 for NADPH (pH 7.6, 90°C); Pyrococcus horikoshii [Wang 2003]
- 399.6 s-1 for NADP+ (pH 7.6, 90°C); Pyrococcus horikoshii [Wang 2003]
- 4 s-1 for L-glutamate (pH 9.5, 25°C, mutant enzyme hGDH2K130Y); Homo sapiens [Yoon 2004]
- 4 s-1 for NAD+ (pH 9.5, 25°C, mutant enzyme hGDH2K130Y); Homo sapiens [Yoon 2004]
- 4.4 s-1 for L-glutamate (recombinant enzyme complex TtGDH-APRTh, high Glu concentration, with AMP, pH and temperature not specified in the publication); Thermus thermophilus [Tomita 2019]
- 4.5 s-1 for L-glutamate (recombinant enzyme complex TtGDH-APRTh, with L-leucine, pH and temperature not specified in the publication); Thermus thermophilus [Tomita 2019]
- 4.83 s-1 for L-glutamate (cofactor NAD+); Bos taurus [Olson 1952]
- 40 s-1 for glutamate (concentration range: 0.05-1.0 mM); Pyrococcus [Rahman 1998]
- 42 s-1 for L-glutamate (pH 9.5, 25°C, mutant enzyme hGDH1G96Y); Homo sapiens [Yoon 2004]
- 42 s-1 for NAD+ (pH 9.5, 25°C, mutant enzyme hGDH1G96Y); Homo sapiens [Yoon 2004]
- 43.8 s-1 for NH4+ (pH 7.6, 90°C); Pyrococcus horikoshii [Wang 2003]
- 44 s-1 for NH3 (recombinant enzyme complex TtGDH-APRTh, with L-leucine and AMP, pH and temperature not specified in the publication); Thermus thermophilus [Tomita 2019]
- 48 s-1 for L-glutamate (pH 9.5, 25°C, mutant enzyme hGDH1K118Y); Homo sapiens [Yoon 2004]
- 48 s-1 for NAD+ (pH 9.5, 25°C, mutant enzyme hGDH1K118Y); Homo sapiens [Yoon 2004]
- 50 s-1 for 2-oxoglutarate; Bos taurus [Olson 1952]
- 51 s-1 for NAD+ (pH 9.5, 25°C, mutant enzyme E279M); Homo sapiens [Yoon 2002b]
- 510 s-1 for 2-oxoglutarate (reduction); Thunnus thynnus [Veronese 1976]
- 57 s-1 for L-glutamate (pH 9.5, 25°C, mutant enzyme hGDH1D172Y); Homo sapiens [Yoon 2004]
- 57 s-1 for L-glutamate (pH 9.5, 25°C, mutant enzyme hGDH2D172Y); Homo sapiens [Yoon 2004]
- 57 s-1 for L-glutamate (pH 9.5, 25°C, mutant enzyme hGDH2G96Y); Homo sapiens [Yoon 2004]
- 57 s-1 for NAD+ (pH 9.5, 25°C, mutant enzyme E279L); Homo sapiens [Yoon 2002b]
- 57 s-1 for NAD+ (pH 9.5, 25°C, mutant enzyme hGDH1D172Y); Homo sapiens [Yoon 2004]
- 57 s-1 for NAD+ (pH 9.5, 25°C, mutant enzyme hGDH2D172Y); Homo sapiens [Yoon 2004]
- 57 s-1 for NAD+ (pH 9.5, 25°C, mutant enzyme hGDH2G96Y); Homo sapiens [Yoon 2004]
- 59 s-1 for L-glutamate (pH 9.5, 25°C, mutant enzyme hGDH2K118Y); Homo sapiens [Yoon 2004]
- 59 s-1 for NAD+ (pH 9.5, 25°C, mutant enzyme E279G); Homo sapiens [Yoon 2002b]
- 59 s-1 for NAD+ (pH 9.5, 25°C, mutant enzyme hGDH2K118Y); Homo sapiens [Yoon 2004]
- 61 s-1 for glutamate (cofactor NADP+); Azospirillum brasilense [Maulik 1986]
- 61 s-1 for NAD+ (pH 9.5, 25°C, mutant enzyme E279R); Homo sapiens [Yoon 2002b]
- 63.3 s-1 for NH4+ (concentration range: 0.2-5 mM); Pyrococcus [Rahman 1998]
- 65 s-1 for L-glutamate (pH 9.5, 25°C, wild-type enzyme hGDH1); Homo sapiens [Yoon 2004]
- 65 s-1 for NAD+ (pH 9.5, 25°C, wild-type enzyme); Homo sapiens [Yoon 2002b]
- 65 s-1 for NAD+ (pH 9.5, 25°C, wild-type enzyme hGDH1); Homo sapiens [Yoon 2004]
- 68 s-1 for NAD+ (pH 9.5, 25°C, mutant enzyme E279Y); Homo sapiens [Yoon 2002b]
- 714 s-1 for glutamate (cofactor NADH, + 1 mM ADP); Tenebrio molitor [Teller 1988]
- 77 s-1 for NADH (mutant C119G, hGDH1); Homo sapiens [Choi 2005]
- 79 s-1 for NADH (mutant C119Y, hGDH1); Homo sapiens [Choi 2005]
- 81 s-1 for NADH (mutant C119A, hGDH1); Homo sapiens [Choi 2005]
- 83 s-1 for L-glutamate (pH 9.5, 25°C, wild-type enzyme hGDH2); Homo sapiens [Yoon 2004]
- 83 s-1 for NAD+ (pH 9.5, 25°C, wild-type enzyme hGDH2); Homo sapiens [Yoon 2004]
- 85 s-1 for NADH (mutant C59Y, hGDH1); Homo sapiens [Choi 2005]
- 88 s-1 for NADH (mutant C274Y, hGDH1); Homo sapiens [Choi 2005]
- 9.1 s-1 for NAD+ (recombinant enzyme complex TtGDH-APRTh, with AMP, pH and temperature not specified in the publication); Thermus thermophilus [Tomita 2019]
- 9.1 s-1 for NADH (recombinant enzyme complex TtGDH-APRTh, with L-leucine, pH and temperature not specified in the publication); Thermus thermophilus [Tomita 2019]
- 90 s-1 for NADH (concentration range: 0.04-0.1 mM); Pyrococcus [Rahman 1998]
- 90 s-1 for NADH (mutant C274A, hGDH1); Homo sapiens [Choi 2005]
- 90 s-1 for NADH (mutant C59A, hGDH1); Homo sapiens [Choi 2005]
- 91 s-1 for NADH (mutant C274G, hGDH1); Homo sapiens [Choi 2005]
- 91 s-1 for NADH (mutant C59G, hGDH1); Homo sapiens [Choi 2005]
- 93 s-1 for NADH (25°C, mutant enzyme K333L); Homo sapiens [Lee 2003]
- 95 s-1 for NADH (25°C, mutant enzyme H454Y); Homo sapiens [Lee 2003]
- 98 s-1 for NADH (25°C, mutant enzyme K337L); Homo sapiens [Lee 2003]

Specific activity:
- 0.263 DELTA absorbance/min/mg, cofactor NADP+; Pisum sativum [Tsenova 1972]
- 1.44 DELTA absorbance/min/mg, cofactor NAD+; Pisum sativum [Tsenova 1972]
- enzyme activity in wild-type and transgenic overexpressing brain cell fractions, overview; Mus musculus [Bao 2009]
- hGDH1 displays a high basal activity of 40% of its maximal activity. Regulation of the hGDH1 activity is achieved by interplay of GTP and ADP/L-leucine; Homo sapiens [Zaganas 2009]
- hGDH2 displays a basal activity less than 10% of its maximal activity. Control of the hGDH2 activity depends on the level of its basal activity and on changing ADP/L-leucine concentrations. For hGDH2 enzyme protein concentration and basal activity show a linear pattern of dependence. Lowering the temperature of the reaction mixture from 25°C to 20°C has a stabilizing effect on hGDH2, as under these conditions, the specific basal activities of the enzyme increases. Increasing the concentration of the TrisHCl buffer from 50 mM to 125 mM or to 250 mM (pH 8.0) raises basal activity levels, but the maximal activity declines; Homo sapiens [Zaganas 2009]
- the specific activity of the hexameric form of the recombinant enzyme is much lower than that of the natural enzyme. The structure of the hexameric form of the recombinant enzyme with low specific activity (Type I) is different from that of the natural enzyme with high specific activity (Type II). Upon heat treatment (80°C, 15 min), the Type I structure is effectively converted to Type II structure and the specific activity of the enzyme is increased by 2.6fold; Thermococcus kodakarensis [Abd Rahman 1997]
- 0.00076 µmol/min/mg (activity in liver nuclei, cofactor NADH); Bos taurus [Di Prisco 1974]
- 0.0028 µmol/min/mg (activity in liver mitochondria, cofactor NADH); Bos taurus [Di Prisco 1974]
- 0.168 µmol/min/mg (NADH dependent activity in cells grown on medium containing 1 mM NH4Cl); Bacteroides ovatus [Yamamoto 1987b]
- 0.257 µmol/min/mg (NADH dependent activity in cells grown on medium containing 1 mM NH4Cl); Parabacteroides distasonis [Yamamoto 1987b]
- 0.336 µmol/min/mg (NADH dependent activity in cells grown on medium containing 1 mM NH4Cl); Bacteroides ovatus [Yamamoto 1987b]
- 0.36 µmol/min/mg (cofactor NADPH); Lemna minor [Ehmke 1976]
- 0.858 µmol/min/mg (NADPH dependent activity in cells grown on medium containing 1 mM NH4Cl); Bacteroides ovatus [Yamamoto 1987b]
- 1.07 µmol/min/mg (NADH dependent activity in cells grown on medium containing 1 mM NH4Cl); Bacteroides fragilis [Yamamoto 1987b]
- 1.2 µmol/min/mg (glutamate dehydrogenase 2); Glycine max [Mc Kenzie 1981b]
- 1.8 µmol/min/mg (glutamate dehydrogenase 1); Glycine max [Mc Kenzie 1981b]
- 1.93 µmol/min/mg (after 3rd crystallization); Thunnus thynnus [Veronese 1976]
- 1.96 µmol/min/mg (NADPH dependent activity in cells grown on medium containing 1 mM NH4Cl); Parabacteroides distasonis [Yamamoto 1987b]
- 100 µmol/min/mg (recombinant R463A mutant enzyme, maximal activity in the presence of 6 mM leucine); Homo sapiens [Fang 2002]
- 126.4 µmol/min/mg (cofactor NADH); Tenebrio molitor [Teller 1988]
- 13 µmol/min/mg (cofactor NADH); Cereibacter sphaeroides [Engelhardt 1978]
- 130 µmol/min/mg (recombinant S448P mutant enzyme, maximal activity in the presence of 6 mM leucine); Homo sapiens [Fang 2002]
- 130 µmol/min/mg (recombinant wild-type enzyme, maximal activity in the presence of 0.2 mM ADP or 6 mM leucine); Homo sapiens [Fang 2002]
- 140 µmol/min/mg (recombinant H454Y mutant enzyme, maximal activity in the presence of 0.2 mM ADP); Homo sapiens [Fang 2002]
- 145.7 µmol/min/mg (purified mutant enzyme R443S/G456A); Homo sapiens [Kanavouras 2007]
- 159.1 µmol/min/mg (purified isozyme GDH2); Homo sapiens [Kanavouras 2007]
- 161.9 µmol/min/mg (purified isozyme GDH1); Homo sapiens [Kanavouras 2007]
- 17 µmol/min/mg; Pyrococcus [Rahman 1998]
- 17.8 µmol/min/mg (liver enzyme); Rattus norvegicus [Rajas 1993]
- 18.4 µmol/min/mg; Bacteroides fragilis [Yamamoto 1987a]
- 185 µmol/min/mg; Rattus norvegicus [Arnold 1971]
- 19 µmol/min/mg (recombinant S448P mutant enzyme, basal activity); Homo sapiens [Fang 2002]
- 190 µmol/min/mg (enzyme from euthermic animals); Urocitellus richardsonii [Thatcher 2001]
- 2.22 µmol/min/mg (NADPH dependent activity in cells grown on medium containing 1 mM NH4Cl); Bacteroides ovatus [Yamamoto 1987b]
- 201 µmol/min/mg (enzyme from hibernating animals); Urocitellus richardsonii [Thatcher 2001]
- 230 µmol/min/mg (isozyme 1); Chlamydomonas reinhardtii [Moyano 1992]
- 29.7 µmol/min/mg; Rattus norvegicus [Lee 1999]
- 3.5 µmol/min/mg (cofactor NADH); Lemna minor [Ehmke 1976]
- 32.3 µmol/min/mg (high-activity form of the enzyme, NADP+-dependent deamination); Bacteroides fragilis [Saito 1988]
- 32.5 µmol/min/mg (at 85°C); Pyrococcus furiosus [Robb 1992]
- 34 µmol/min/mg (liver enzyme); Bos taurus [Rajas 1993]
- 35 µmol/min/mg; Saccharolobus solfataricus [Consalvi 1991]
- 37 µmol/min/mg; Rattus norvegicus [Graham 1985]
- 4 µmol/min/mg (cofactor NADPH); Cereibacter sphaeroides [Engelhardt 1978]
- 4.6 µmol/min/mg (membrane-bound liver enzyme); Sus scrofa [Rajas 1993]
- 4.8 µmol/min/mg (enzyme purified from liver nuclei); Bos taurus [Di Prisco 1974]
- 40 µmol/min/mg; Bos taurus [Graham 1985]
- 40.86 µmol/min/mg; Sphagnum fallax [Heeschen 1997]
- 41.9 µmol/min/mg; Azospirillum brasilense [Maulik 1986]

References:
[Olson 1952] Olson, J.A.; Anfinsen, C.B. The crystallization and characterization of L-glutamate acid dehydrogenase (1952), J. Biol. Chem., 197, 67-79.
[Tsenova 1972] Tsenova, E.N. Isolation and properties of glutamate dehydrogenase from pea chloroplasts (1972), Enzymologia, 43, 397-408.
[Di Prisco 1974] Di Prisco, G.; Garofano, F. Purification and some properties of glutamate dehydrogenase from ox liver nuclei (1974), Biochem. Biophys. Res. Commun., 58, 683-689.
[Arnold 1971] Arnold, H.; Maier, K.P. Glutamate dehydrogenase from rat liver (1971), Biochim. Biophys. Acta, 251, 133-140.
[Nemat-Gorgani 1977] Nemat-Gorgani, M.; Dodd, G. The interaction of phospholipid membranes and detergents with glutamate dehydrogenase (1977), Eur. J. Biochem., 74, 129-137.
[Ehmke 1976] Ehmke, A.; Hartmann, T. Properties of glutamate dehydrogenase from Lemna minor (1976), Phytochemistry, 15, 1611-1617.
[Veronese 1976] Veronese, F.M.; Bevilacqua, R.; Boccu, E.; Brown, D.M. Purification, characteristics and sequence of a peptide containing an essential lysine residue (1976), Biochim. Biophys. Acta, 445, 1-13.
[Mc Kenzie 1981a] Mc Kenzie, E.A.; Copeland, L.; Lees, E.M. Glutamate dehydrogenase activity in developing soybean seed: kinetic properties of three forms of the enzyme (1981), Arch. Biochem. Biophys., 212, 298-305.
[Mc Kenzie 1981b] Mc Kenzie, E.A.; Lees, E.M. Glutamate dehydrogenase activity in developing soybean seed: isolation and characterization of three forms of the enzyme (1981), Arch. Biochem. Biophys., 212, 290-297.
[Engelhardt 1978] Engelhardt, H.; Klemme, J.H. Characterization of an allosteric, nucleotide-unspecific glutamate dehydrogenase from Rhodopseudomonas sphaeroides (1978), FEMS Microbiol. Lett., 3, 287-290.
[Rife 1980] Rife, J.E.; Cleland, W.W. Kinetic mechanism of glutamate dehydrogenase (1980), Biochemistry, 19, 2321-2328.
[Graham 1985] Graham, L.D.; Griffin, T.O.; Beatty, R.E.; McCarthy, A.D.; Tipton, K.F. Purification of liver glutamate dehydrogenase by affinity precipitation and studies on its denaturation (1985), Biochim. Biophys. Acta, 828, 266-269.
[Maulik 1986] Maulik, P.; Ghosh, S. NADPH/NADH-dependent cold-labile glutamate dehydrogenase in Azospirillum brasilense. Purification and properties (1986), Eur. J. Biochem., 155, 595-602.
[Yamamoto 1987a] Yamamoto, I.; Abe, A.; Ishimoto, M. Properties of glutamate dehydrogenase purified from Bacteroides fragilis (1987), J. Biochem., 101, 1391-1397.
[Yamamoto 1987b] Yamamoto, I.; Saito, H.; Ishimoto, M. Comparison of properties of glutamate dehydrogenases in members of the Bacteroides fragilis group (1987), J. Gen. Appl. Microbiol., 33, 429-436.
[Saito 1988] Saito, H.; Yamamoto, I.; Ishimoto, M. Reversible inactivation of glutamate dehydrogenase in Bacteroides fragilis: purification and characterization of high activity- and low activity-enzymes (1988), J. Gen. Appl. Microbiol., 34, 377-385.
[Moyano 1992] Moyano, E.; Cardenas, J.; Munoz-Blanco, J. Purification and properties of three NAD(P)+ isozymes of L-glutamate dehydrogenase of Chlamydomonas reinhardtii (1992), Biochim. Biophys. Acta, 1119, 63-68.
[Robb 1992] Robb, F.T.; Park, J.B.; Adams, M.W.W. Characterization of an extremely thermostable glutamate dehydrogenase: a key enzyme in the primary metabolism of the hyperthermophilic archaebacterium, Pyrococcus furiosus (1992), Biochim. Biophys. Acta, 1120, 267-272.
[Lee 1974] Lee, A.R.; Balinsky, J.B. A kinetic study of glutamate dehydrogenase from xenopus laevis (1974), Int. J. Biochem., 5, 795-805.
[Teller 1988] Teller, J.K. Purification and some properties of glutamate dehydrogenase from the mealworm fat body (1988), Insect Biochem., 18, 101-106.
[Rajas 1993] Rajas, F.; Rousset, B. A membrane-bound form of glutamate dehydrogenase possesses an ATP-dependent high-affinity microtubule-binding activity (1993), Biochem. J., 295, 447-455.
[Heeschen 1997] Heeschen, V.; Gerendas, J.; Richter, C.P.; Rudolph, H. Glutamate dehydrogenase of Sphagnum (1997), Phytochemistry, 45, 881-887.
[Rahman 1998] Rahman, R.N.Z.A.; Fujiwara, S.; Takagi, M.; Imanaka, T. Sequence analysis of glutamate dehydrogenase (GDH) from the hyperthermophilic archaeon Pyrococcus sp. KOD1 and comparison of the enzymic characteristics of native and recombinant GDHs (1998), Mol. Gen. Genet., 257, 338-347.
[Lee 1999] Lee, W.K.; Shin, S.; Cho, S.S.; Park, J.S. Purification and characterization of glutamate dehydrogenase as another isoprotein binding to the membrane of rough endoplasmic reticulum (1999), J. Cell. Biochem., 76, 244-253.
[Thatcher 2001] Thatcher, B.J.; Storey, K.B. Glutamate dehydrogenase from liver of euthermic and hibernating Richardson's ground squirrels: Evidence for two distinct enzyme forms (2001), Biochem. Cell Biol., 79, 11-19.
[Fang 2002] Fang, J.; Hsu, B.Y.L.; MacMullen, C.M.; Poncz, M.; Smith, T.J.; Stanley, C.A. Expression, purification and characterization of human glutamate dehydrogenase (GDH) allosteric regulatory mutations (2002), Biochem. J., 363, 81-87.
[Wang 2003] Wang, S.; Feng, Y.; Zhang, Z.; Zheng, B.; Li, N.; Cao, S.; Matsui, I.; Kosugi, Y. Heat effect on the structure and activity of the recombinant glutamate dehydrogenase from a hyperthermophilic archaeon (2003), Arch. Biochem. Biophys., 411, 56-62.
[Yoon 2004] Yoon, H.Y.; Cho, E.H.; Yang, S.J.; Lee, H.J.; Huh, J.W.; Choi, M.M.; Cho, S.W. Reactive amino acid residues involved in glutamate-binding of human glutamate dehydrogenase isozymes (2004), Biochimie, 86, 261-267.
[Lee 2003] Lee, E.Y.; Huh, J.W.; Yang, S.J.; Choi, S.Y.; Cho, S.W.; Choi, H.J. Histidine 454 plays an important role in polymerization of human glutamate dehydrogenase (2003), FEBS Lett., 540, 163-166.
[Bonete 2003] Bonete, M.J.; Perez-Pomares, F.; Diaz, S.; Ferrer, J.; Oren, A. Occurrence of two different glutamate dehydrogenase activities in the halophilic bacterium Salinibacter ruber (2003), FEMS Microbiol. Lett., 226, 181-186.
[Yoon 2002b] Yoon, H.Y.; Cho, E.H.; Kwon, H.Y.; Choi, S.Y.; Cho, S.W. Importance of glutamate 279 for the coenzyme binding of human glutamate dehydrogenase (2002), J. Biol. Chem., 277, 41448-41454.
[Choi 2005] Choi, M.M.; Huh, J.W.; Yang, S.J.; Cho, E.H.; Choi, S.Y.; Cho, S.W. Identification of ADP-ribosylation site in human glutamate dehydrogenase isozymes (2005), FEBS Lett., 579, 4125-4130.
[Yang 2005] Yang, S.J.; Cho, E.H.; Choi, M.M.; Lee, H.J.; Huh, J.W.; Choi, S.Y.; Cho, S.W. Critical role of the cysteine 323 residue in the catalytic activity of human glutamate dehydrogenase isozymes (2005), Mol. Cell, 19, 97-103.
[Consalvi 1991] Consalvi, V.; Chiaraluce, R.; Politi, L.; Gambacorta, A.; De Rosa, M.; Scandurra, R. Glutamate dehydrogenase from the thermoacidophilic archaebacterium Sulfolobus solfataricus. (1991), Eur. J. Biochem., 196, 459-467.
[Bolivar 2008] Bolivar, J.M.; Cava, F.; Mateo, C.; Rocha-Martin, J.; Guisan, J.M.; Berenguer, J.; Fernandez-Lafuente, R. Immobilization-stabilization of a new recombinant glutamate dehydrogenase from Thermus thermophilus (2008), Appl. Microbiol. Biotechnol., 80, 49-58.
[Choi 2008] Choi, M.M.; Hwang, E.Y.; Kim, E.A.; Huh, J.W.; Cho, S.W. Identification of amino acid residues responsible for different GTP preferences of human glutamate dehydrogenase isozymes (2008), Biochem. Biophys. Res. Commun., 368, 742-747.
[Choi 2007b] Choi, M.M.; Kim, E.A.; Yang, S.J.; Choi, S.Y.; Cho, S.W.; Huh, J.W. Amino acid changes within antenna helix are responsible for different regulatory preferences of human glutamate dehydrogenase isozymes (2007), J. Biol. Chem., 282, 19510-19517.
[Kanavouras 2007] Kanavouras, K.; Mastorodemos, V.; Borompokas, N.; Spanaki, C.; Plaitakis, A. Properties and molecular evolution of human GLUD2 (neural and testicular tissue-specific) glutamate dehydrogenase (2007), J. Neurosci. Res., 85, 1101-1109.
[Zaganas 2009] Zaganas, I.; Kanavouras, K.; Mastorodemos, V.; Latsoudis, H.; Spanaki, C.; Plaitakis, A. The human GLUD2 glutamate dehydrogenase: localization and functional aspects (2009), Neurochem. Int., 55, 52-63.
[Bao 2009] Bao, X.; Pal, R.; Hascup, K.N.; Wang, Y.; Wang, W.T.; Xu, W.; Hui, D.; Agbas, A.; Wang, X.; Michaelis, M.L.; Choi, I.Y.; Belousov, A.B.; Gerhardt, G.A.; Michaelis, E.K. Transgenic expression of Glud1 (glutamate dehydrogenase 1) in neurons: in vivo model of enhanced glutamate release, altered synaptic plasticity, and selective neuronal vulnerability (2009), J. Neurosci., 29, 13929-13944.
[Abd Rahman 1997] Abd Rahman, R.N.; Fujiwara, S.; Takagi, M.; Kanaya, S.; Imanaka, T. Effect of heat treatment on proper oligomeric structure formation of thermostable glutamate dehydrogenase from a hyperthermophilic archaeon (1997), Biochem. Biophys. Res. Commun., 241, 646-652.
[BRENDA reference 725866] BRENDA reference 725866 
[Tomita 2019] Tomita, T.; Matsushita, H.; Yoshida, A.; Kosono, S.; Yoshida, M.; Kuzuyama, T.; Nishiyama, M. Glutamate dehydrogenase from Thermus thermophilus is activated by AMP and leucine as a complex with catalytically inactive adenine phosphoribosyltransferase homolog (2019), J. Bacteriol., 201, e00710-18 .